Organism: Homo sapiens

Regulation collected from pathway and interaction resources:
- FOXP3 (Forkhead box protein P3) regulates transcription of [this gene product] [HTRIdb; PMID 20554955]
- Binding partners, no direction known: GRB2 [SPIKE; PMID 20936779]; MLLT10 [HPRD, Lit-BM-17; PMID 11423977]; SMARCA2 [HINT, HPRD, Lit-BM-17; PMID 14603256, 33961781, 10072425, 11734557, 11274403, 22439931, 26186194]; SMARCA4 [HINT, HPRD; PMID 23540691, 33961781, 35271311, 14603256]

Intercellular roles and location: intracellular

Target: SS18
Identifier: Q15532
Protein name: Protein SSXT